Pathway figure: Dynamic Regulation of NFKB Response in Innate Immunity: The Case of the IMD Pathway in Drosophila
Paper: Dynamic Regulation of NF-κB Response in Innate Immunity: The Case of the IMD Pathway in Drosophila. Alexandre Cammarata-Mouchtouris, et al. Biomedicines. 2022 Sep;10(9):2304. PMC9496462, F2
Possible Drosophila melanogaster genes, matched automatically to the figure's text: osa, snf, sw, Bap60, Dredd, hyd, akirin, IKKbeta, pirk, PGRP-LB, 5657012

Caption: Fine-tuning characterizes NF-κB IMD pathway expression. Following the stimulation of the IMD pathway, a non-identified epigenetic-related protein will deposit an acetyl group on the lysine 4 of histone 3 (H3K4Ac), nearby genes mostly coding for effectors (anti-microbial peptides). After being K63 ubiquitinilated by the E3-ligase Hyd, the conserved nuclear protein Akirin orchestrates a NF-κB transcriptional selectivity through the recruitment of the Osa-containing-SWI/SNF-like Brahma complex (BAP). The N-terminal portion of Relish (Rel-68) will then be recruited to the Akirin complex formed, which will lead to the expression of mostly effector genes of the pathway (anti-microbial peptides). In the case that the H3K4Ac mark is not deposited, Akirin will not be recruited. Rel68 will still bind to the consensus sequence and activate the expression of a second subset of genes, comprised of mostly negative regulators and some anti-microbial peptides. In brief, Akirin is a NF-κB co-factor acting as a molecular selector, required for the activation of a specific subset of Relish-dependent genes that correlates with the presence of H3K4Ac epigenetic marks. Akirin specifies the choice between subsets of NF-κB target genes, allowing Drosophila to modulate its innate immune response.
